Cxxc1 (MGI:MGI:1921572)
GO-CAM causal activity model. Organism: Mus musculus.

Other statements:
- Cxxc1 (located in nuclear matrix) [direct assay: PMID 12200428]